Causal activity model. Organism: Saccharomyces cerevisiae S288C.

1. DNA-binding transcription factor activity, enabled by PHO4 [mutant phenotype: PMID 2183025]
   part of: negative regulation of transcription by RNA polymerase II (input SNZ1; input SNO1) [PMID 18408055]

Gene products: PHO4, SNO1, SNZ1

Model: Pho4 Controls Timing of SNO1/SNZ1 Expression